DPM2 (Homo sapiens): relations recorded in Comparative Toxicogenomics Database
This database curates links between chemicals and genes. Its gene-to-gene pairs are inferred by rule, often only because both genes are linked to the same chemical, so the cited papers may not show a direct effect.

DPM2 has its expression controlled by INS [PMID 28628672].
DPM2 is affected by 3-isobutyl-1-methyl-7H-xanthine [PMID 28628672]; CGP 52608 [PMID 28238834]; amiodarone [PMID 19774075]; benzo[a]pyrene [PMID 27901495]; bisphenol F [PMID 28628672]; cobalt dichloride [PMID 19376846]; coumestrol [PMID 19167446]; cyclosporin A [PMID 25562108]; dexamethasone [PMID 28628672]; dicrotophos [PMID 28302478]; indometacin [PMID 28628672]; paracetamol [PMID 22230336, 33387578]; quercetin [PMID 21632981]; thifluzamide [PMID 33512557]; tris(2-butoxyethyl) phosphate [PMID 29024780]; valproic acid [PMID 29154799].
DPM2 is in a complex with RORA.